Polypeptide chain elongation in Agrobacterium fabrum (strain C58 / ATCC 33970) (Agrobacterium tumefaciens (strain C58))

Class: Protein biosynthesis

Member: Elongation factor P, gene efp (Atu2553), UniProt P0A3B5
  Location: Cytoplasm
  Function: Involved in peptide bond synthesis. Stimulates efficient translation and peptide-bond synthesis on native or reconstituted 70S ribosomes in vitro. Probably functions indirectly by altering the affinity of the ribosome for aminoacyl-tRNA, thus increasing their reactivity as acceptors for peptidyl transferase.
  Evidence for the pathway: by sequence model
